GLS (glutaminase)
Signalling relations curated in SPIKE. Organism: Homo sapiens.

- Upstream: MIR23A inhibits (-) GLS by mrna stability [Gao 2009, PMID 19219026]
- Upstream: MIR23B inhibits (-) GLS by mrna stability [Gao 2009, PMID 19219026]
- Interacts with: SAP18 (Y2H) [PMID 17145710, 17353931]; ARF6 (Y2H) [PMID 17145710]; MAGEA6 (Y2H) [PMID 17145710, 17353931]